A biochemical reaction

Equation:
erythro-3-Hydroxy-Ls-aspartate <=> Oxaloacetate + Ammonia

Compounds:
Ammonia (C00014, NH3)
Oxaloacetate (C00036, C4H4O5)
erythro-3-Hydroxy-Ls-aspartate (C03961, C4H7NO5)

Substrate-product pairs:
Oxaloacetate / erythro-3-Hydroxy-Ls-aspartate (RC02449)

This reaction is erythro-3-hydroxy-Ls-aspartate ammonia-lyase (oxaloacetate-forming).
KEGG reaction R00347

Enzymes:
erythro-3-hydroxy-L-aspartate ammonia-lyase (EC 4.3.1.20)

Cross-references:
RHEA: 19760
